iCstrKCNa01FB23 (BioModels MODEL2304270005): Pantothenate and CoA biosynthesis
Organism: Corynebacterium striatum
13 reactions and 14 genes.

1. Acetolactate synthase, EC 2.2.1.6
   H+ + 2 Pyruvate -> (S)-2-Acetolactate + CO2  (cytosol)
   Genes: WP_049160175 or WP_086891865 or (WP_049160175 and WP_086891507)
   Rhea 25249, 25250; KEGG R00226; MetaNetX MNXR68259

2. Acetohydroxy acid isomeroreductase, EC 1.1.1.86
   (S)-2-Acetolactate + H+ + NADPH -> (R)-2,3-Dihydroxy-3-methylbutanoate + NADP+  (cytosol)
   Genes: WP_086891506
   Rhea 22068, 22069; KEGG R04439; MetaNetX MNXR69294

3. Dihydroxy-acid dehydratase (2,3-dihydroxy-3-methylbutanoate), EC 4.2.1.9
   (R)-2,3-Dihydroxy-3-methylbutanoate -> 3-Methyl-2-oxobutanoate + H2O  (cytosol)
   Genes: WP_086891509
   Rhea 24809, 24810; KEGG R04441; MetaNetX MNXR68691

4. 3-methyl-2-oxobutanoate hydroxymethyltransferase, EC 2.1.2.11
   3-Methyl-2-oxobutanoate + H2O + 5,10-Methylenetetrahydrofolate -> 2-Dehydropantoate + 5,6,7,8-Tetrahydrofolate  (cytosol)
   Genes: WP_086890872
   Rhea 11824, 11825; KEGG R01226; MetaNetX MNXR3626

5. 2-dehydropantoate 2-reductase, EC 1.1.1.169
   2-Dehydropantoate + H+ + NADPH -> NADP+ + (R)-Pantoate  (cytosol)
   Genes: WP_086890707
   Rhea 16233, 16234; KEGG R02472; MetaNetX MNXR1788

6. Pantothenate synthase, EC 6.3.2.1
   Beta-Alanine + ATP + (R)-Pantoate -> AMP + H+ + (R)-Pantothenate + Diphosphate  (cytosol)
   Genes: WP_086890706 or WP_086890871
   Rhea 10912, 10913; KEGG R02473; MetaNetX MNXR4088

7. Pantothenate kinase, EC 2.7.1.33
   ATP + (R)-Pantothenate -> D-4'-Phosphopantothenate + ADP + H+  (cytosol)
   Genes: WP_086891689
   Rhea 16373, 16374; KEGG R03018; MetaNetX MNXR4362

8. Phosphopantothenate-cysteine ligase, EC 6.3.2.5
   D-4'-Phosphopantothenate + CTP + L-Cysteine -> N-((R)-4-Phosphopantothenoyl)-L-cysteine + CMP + H+ + Diphosphate  (cytosol)
   Genes: WP_086892424
   Rhea 19397, 19398; KEGG R04231; MetaNetX MNXR4400

9. Phosphopantothenoylcysteine decarboxylase, EC 4.1.1.36
   N-((R)-4-Phosphopantothenoyl)-L-cysteine + H+ -> CO2 + Pantetheine 4'-phosphate  (cytosol)
   Genes: WP_086892424
   Rhea 16793, 16794; KEGG R03269; MetaNetX MNXR4382

10. Pantetheine-phosphate adenylyltransferase, EC 2.7.7.3
   ATP + H+ + Pantetheine 4'-phosphate -> Dephospho-CoA + Diphosphate  (cytosol)
   Genes: WP_086891472
   Rhea 19801, 19802; KEGG R03035; MetaNetX MNXR4514

11. Dephospho-CoA kinase, EC 2.7.1.24
   ATP + Dephospho-CoA -> ADP + CoA + H+  (cytosol)
   Genes: WP_086891323
   Rhea 18245, 18246; KEGG R00130; MetaNetX MNXR1772

12. 4'-Phosphopantothenate:L-cysteine ligase, EC 6.3.2.5
   D-4'-Phosphopantothenate + ATP + L-Cysteine -> N-((R)-4-Phosphopantothenoyl)-L-cysteine + AMP + H+ + Diphosphate  (cytosol)
   Genes: WP_086892424
   Rhea 25156, 25157; KEGG R04230; MetaNetX MNXR4401

13. Valine transaminase, EC 2.6.1.6
   2-Oxoglutarate + L-Valine <-> 3-Methyl-2-oxobutanoate + L-Glutamate  (cytosol)
   Genes: WP_086892372
   Rhea 24813, 24814; KEGG R01214; MetaNetX MNXR32586

Genes: WP_049160175, WP_086891865, WP_086891507, WP_086891509, WP_086891323, WP_086890707, WP_086891506, WP_086890872, WP_086890706, WP_086890871, WP_086891689, WP_086892424, WP_086891472, WP_086892372